adriamycinol
Homo sapiens, Comparative Toxicogenomics Database, MeSH C010013

Interactions in context:
- [AKR1A1 results in increased metabolism of Doxorubicin] which results in increased chemical synthesis of adriamycinol (PMID 18276838)

Effects on cell and tissue processes:
- [[Doxorubicin results in decreased response to doxorubicin] which results in increased positive regulation of oxidoreductase activity] which results in increased chemical synthesis of adriamycinol, in Intestine, Large, Cell Line, Tumor (PMID 31563593)
- [[Doxorubicin results in decreased response to doxorubicin] which results in increased positive regulation of oxidoreductase activity] which results in increased chemical synthesis of adriamycinol, in Stomach, Cell Line, Tumor (PMID 31563593)
- [piperlongumine results in decreased xenobiotic catabolic process] which results in decreased chemical synthesis of adriamycinol, in Liver, Cytosol (PMID 30611789)
